8-Epiiridodial
KEGG compound C11651

Properties
Formula: C10H16O2
Exact mass: 168.115
Mol weight: 168.2328

Classification
Lipids > PR  Prenol lipids > PR01 Isoprenoids > PR0102 C10 isoprenoids (monoterpenes) > PR010207 Iridoid, 10-alkyliridoid and secoiridoid monoterpenoids

Cross-references
PubChem: 13816
ChEBI: 2317
LIPIDMAPS: LMPR0102070022
3DMET: B04288
NIKKAJI: J2.775.717K
